# SEC23IP
Organism: Homo sapiens
Identifier: Q9Y6Y8
Protein name: SEC23-interacting protein

Regulation collected from pathway and interaction resources:
- Binding partners, no direction known: SSC5D [HuRI, IntAct; PMID 25416956, 32296183]

Intercellular roles and location: intracellular